ASPHD2 (aspartate beta-hydroxylase domain containing 2)
Signalling relations curated in SPIKE. Organism: Homo sapiens.

- Upstream: MYC inhibits (-) ASPHD2 by transcription regulation. MYC putative target genes [Zeller 2006, PMID 17093053]